MNXR168592: reaction in the MetaNetX namespace

Reaction: (R)-carnitine (MNXM1105737) + (2S)-2-methylbutanoyl-CoA (MNXM1364163) = O-2-methylbutanoyl-(R)-carnitine (MNXM35280) + CoA (MNXM727276)
Mass and charge balanced.
Compounds:
- (R)-carnitine (MNXM1105737; chebi:16347), C7H15NO3, charge 0, SMILES C[N+](C)(C)C[C@H](O)CC(=O)[O-]
- (2S)-2-methylbutanoyl-CoA (MNXM1364163; chebi:88166), C26H40N7O17P3S, charge -4, SMILES CC[C@H](C)C(=O)SCCNC(=O)CCNC(=O)[C@H](O)C(C)(C)COP(=O)([O-])OP(=O)([O-])OC[C@H]1O[C@@H](N2C=NC3=C2N=CN=C3N)[C@H](O)[C@@H]1OP(=O)([O-])[O-]
- O-2-methylbutanoyl-(R)-carnitine (MNXM35280; chebi:84840), C12H23NO4, charge 0, SMILES CCC(C)C(=O)O[C@H](CC(=O)[O-])C[N+](C)(C)C
- CoA (MNXM727276; chebi:57287), C21H32N7O16P3S, charge -4, SMILES CC(C)(COP(=O)([O-])OP(=O)([O-])OC[C@H]1O[C@@H](N2C=NC3=C2N=CN=C3N)[C@H](O)[C@@H]1OP(=O)([O-])[O-])[C@@H](O)C(=O)NCCC(=O)NCCS

The same reaction in each source database:
- Rhea 44992: 2-methylbutanoyl-CoA + (R)-carnitine = O-2-methylbutanoyl-(R)-carnitine + CoA
